OptFlux repository model iBP722: Cell Envelope Biosynthesis
Organism: an organism that the file does not name
65 reactions and 30 genes.
The model file names no subsystems; reactions are grouped by the subsystem or pathway that their identifiers have in BiGG, VMH, KEGG or MetaCyc, so a group may be only a fragment of its pathway.

1. undecaprenyl-diphosphate phosphohydrolase, EC 3.6.1.27
   H2O + di-trans,poly-cis-Undecaprenyl diphosphate => di-trans,poly-cis-Undecaprenyl phosphate + Orthophosphate  (cytosol)
   Genes: Asuc_1485

2. UDP-N-acetyl-D-glucosamine:undecaprenyl-phosphate N-acetyl-D-glucosamine phosphotransferase, EC 2.7.8.33
   di-trans,poly-cis-Undecaprenyl phosphate + UDP-N-acetyl-alpha-D-glucosamine <=> N-Acetyl-D-glucosaminyldiphosphoundecaprenol + UMP  (cytosol)
   Genes: Asuc_1760

3. UDP-N-acetylmuramoyl-L-alanyl-gamma-D-glutamyl-meso-2,6-diaminopimeloyl-D-alanyl-D-alanine:undecaprenyl-phosphate phospho-N-acetylmuramoyl-pentapeptide-transferase, EC 2.7.8.13
   di-trans,poly-cis-Undecaprenyl phosphate + UDP-N-acetylmuramoyl-L-alanyl-D-glutamyl-6-carboxy-L-lysyl-D-alanyl-D-alanine <=> Undecaprenyl-diphospho-N-acetylmuramoyl-L-alanyl-D-glutamyl-meso-2,6-diaminopimeloyl-D-alanyl-D-alanine + UMP  (cytosol)
   Genes: Asuc_1935

4. UDP-N-acetyl-D-glucosamine:undecaprenyl-diphospho-N-acetylmuramoyl-L-alanyl-gamma-D-glutamyl-meso-2,6-diaminopimeloyl-D-alanyl-D-alanine 4-beta-N-acetylglucosaminlytransferase, EC 2.4.1.227
   Undecaprenyl-diphospho-N-acetylmuramoyl-L-alanyl-D-glutamyl-meso-2,6-diaminopimeloyl-D-alanyl-D-alanine + UDP-N-acetyl-alpha-D-glucosamine <=> UDP + Undecaprenyl-diphospho-N-acetylmuramoyl-(N-acetylglucosamine)-L-alanyl-D-glutamyl-meso-2,6-diaminopimeloyl-D-alanyl-D-alanine  (cytosol)
   Genes: Asuc_1932 or Asuc_0060

5. hexanoyl-[acyl-carrier protein]:malonyl-[acyl-carrier-protein] C-acyltransferase (decarboxylating), EC 2.3.1.41
   Malonyl-[acyl-carrier protein] + Hexanoyl-[acp] <=> 3-Oxooctanoyl-[acp] + Acyl-carrier protein + CO2  (cytosol)
   Genes: Asuc_0888

6. (3R)-3-Hydroxyoctanoyl-[acyl-carrier-protein]:NADP+ oxidoreductase, EC 1.1.1.100
   (3R)-3-Hydroxyoctanoyl-[acyl-carrier protein] + NADP+ <=> 3-Oxooctanoyl-[acp] + NADPH + H+  (cytosol)
   Genes: Asuc_1624 or Asuc_2001

7. butyryl-[acyl-carrier protein]:malonyl-[acyl-carrier-protein] C-acyltransferase (decarboxylating), EC 2.3.1.41
   Malonyl-[acyl-carrier protein] + Butyryl-[acp] <=> Acyl-carrier protein + 3-Oxohexanoyl-[acp] + CO2  (cytosol)
   Genes: Asuc_0888

8. (3R)-3-Hydroxyhexanoyl-[acyl-carrier-protein]:NADP+ oxidoreductase, EC 1.1.1.100
   NADP+ + (R)-3-Hydroxyhexanoyl-[acp] <=> NADPH + 3-Oxohexanoyl-[acp] + H+  (cytosol)
   Genes: Asuc_1624 or Asuc_2001

9. dodecanoyl-[acyl-carrier-protein]:malonyl-[acyl-carrier-protein] C-acyltransferase (decarboxylating), EC 2.3.1.41
   Malonyl-[acyl-carrier protein] + Dodecanoyl-[acyl-carrier protein] <=> Acyl-carrier protein + 3-Oxotetradecanoyl-[acp] + CO2  (cytosol)
   Genes: Asuc_0888

10. (3R)-3-Hydroxytetradecanoyl-[acyl-carrier-protein]:NADP+ oxidoreductase, EC 1.1.1.100
   NADP+ + (3R)-3-Hydroxytetradecanoyl-[acyl-carrier protein] <=> NADPH + 3-Oxotetradecanoyl-[acp] + H+  (cytosol)
   Genes: Asuc_1624 or Asuc_2001

11. Decanoyl-[acyl-carrier protein]:malonyl-[acyl-carrier-protein] C-acyltransferase (decarboxylating), EC 2.3.1.41
   Malonyl-[acyl-carrier protein] + Decanoyl-[acp] <=> Acyl-carrier protein + 3-Oxododecanoyl-[acp] + CO2  (cytosol)
   Genes: Asuc_0888

12. (3R)-3-Hydroxydodecanoyl-[acyl-carrier-protein]:NADP+ oxidoreductase, EC 1.1.1.100
   (R)-3-Hydroxydodecanoyl-[acp] + NADP+ <=> NADPH + 3-Oxododecanoyl-[acp] + H+  (cytosol)
   Genes: Asuc_1624 or Asuc_2001

13. Octanoyl-[acyl-carrier protein]:malonyl-[acyl-carrier-protein] C-acyltransferase (decarboxylating), EC 2.3.1.41
   Malonyl-[acyl-carrier protein] + Octanoyl-[acp] <=> Acyl-carrier protein + 3-Oxodecanoyl-[acp] + CO2  (cytosol)
   Genes: Asuc_0888

14. (3R)-3-Hydroxydecanoyl-[acyl-carrier-protein]:NADP+ oxidoreductase, EC 1.1.1.100
   NADP+ + (3R)-3-Hydroxydecanoyl-[acyl-carrier protein] <=> NADPH + 3-Oxodecanoyl-[acp]  (cytosol)
   Genes: Asuc_1624 or Asuc_2001

15. Hexadecanoyl-[acp] + Malonyl-[acyl-carrier protein] <=> 3-Oxostearoyl-[acp] + Acyl-carrier protein + CO2, EC 2.3.1.41
   Malonyl-[acyl-carrier protein] + Hexadecanoyl-[acp] <=> 3-Oxostearoyl-[acp] + Acyl-carrier protein + CO2  (cytosol)
   Genes: Asuc_0888

16. 3-Oxostearoyl-[acp] + NADPH + H+ <=> 3-Hydroxyoctadecanoyl-[acp] + NADP+, EC 1.1.1.100
   3-Oxostearoyl-[acp] + NADPH + H+ <=> NADP+ + 3-Hydroxyoctadecanoyl-[acp]  (cytosol)
   Genes: Asuc_1624 or Asuc_2001

17. 3-Hydroxyoctadecanoyl-[acp] <=> (2E)-Octadecenoyl-[acp] + H2O, EC 2.3.1.-, 4.2.1.-, 4.2.1.61
   3-Hydroxyoctadecanoyl-[acp] <=> H2O + (2E)-Octadecenoyl-[acp]  (cytosol)
   Genes: (Asuc_1443 or Asuc_1895) or Asuc_1926

18. Tetradecanoyl-[acyl-carrier protein]:malonyl-[acyl-carrier-protein] C-acyltransferase (decarboxylating), EC 2.3.1.41
   Malonyl-[acyl-carrier protein] + Tetradecanoyl-[acp] <=> Acyl-carrier protein + 3-Oxohexadecanoyl-[acp] + CO2  (cytosol)
   Genes: Asuc_0888

19. (3R)-3-Hydroxypalmitoyl-[acyl-carrier-protein]:NADP+ oxidoreductase, EC 1.1.1.100
   (3R)-3-Hydroxypalmitoyl-[acyl-carrier protein] + NADP+ <=> NADPH + 3-Oxohexadecanoyl-[acp] + H+  (cytosol)
   Genes: Asuc_1624 or Asuc_2001

20. D-Glucosamine 1-phosphate 1,6-phosphomutase, EC 5.4.2.10
   alpha-D-Glucosamine 1-phosphate <=> D-Glucosamine 6-phosphate  (cytosol)
   Genes: Asuc_1422

21. L-glutamine:D-fructose-6-phosphate isomerase (deaminating), EC 2.6.1.16
   D-Fructose 6-phosphate + L-Glutamine <=> L-Glutamate + D-Glucosamine 6-phosphate  (cytosol)
   Genes: Asuc_0749

22. glutamate racemase, EC 5.1.1.3
   L-Glutamate <=> D-Glutamate  (cytosol)
   Genes: Asuc_0854

23. UDP-N-acetylmuramoyl-L-alanine:D-glutamate ligase(ADP-forming), EC 6.3.2.9
   UDP-N-acetylmuramoyl-L-alanine + D-Glutamate + ATP => UDP-N-acetylmuramoyl-L-alanyl-D-glutamate + ADP + Orthophosphate  (cytosol)
   Genes: Asuc_1934

24. UDP-N-acetylmuramoyl-L-alanyl-D-glutamate:(L)-meso-2,6-diaminoheptanedioate gamma-ligase (ADP-forming), EC 6.3.2.13
   meso-2,6-Diaminoheptanedioate + UDP-N-acetylmuramoyl-L-alanyl-D-glutamate + ATP => ADP + UDP-N-acetylmuramoyl-L-alanyl-D-gamma-glutamyl-meso-2,6-diaminopimelate + Orthophosphate  (cytosol)
   Genes: Asuc_1937

25. UDP-N-acetylmuramoyl-L-alanyl-D-glutamyl-meso-2,6-diaminoheptanedioate:D-alanyl-D-alanine ligase(ADP-forming), EC 6.3.2.10
   D-Alanyl-D-alanine + UDP-N-acetylmuramoyl-L-alanyl-D-gamma-glutamyl-meso-2,6-diaminopimelate + ATP => UDP-N-acetylmuramoyl-L-alanyl-D-glutamyl-6-carboxy-L-lysyl-D-alanyl-D-alanine + ADP + Orthophosphate  (cytosol)
   Genes: Asuc_1936

26. Octanoyl-[acyl-carrier protein]:malonyl-CoA C-acyltransferase(decarboxylating, oxoacyl- and enoyl-reducing), EC 1.3.1.9
   Octanoyl-[acp] + NAD+ <=> NADH + H+ + trans-Oct-2-enoyl-[acp]  (cytosol)
   Genes: Asuc_1067

27. (3R)-3-Hydroxybutanoyl-[acyl-carrier-protein] hydro-lyase, EC 4.2.1.59
   (3R)-3-Hydroxyoctanoyl-[acyl-carrier protein] <=> H2O + trans-Oct-2-enoyl-[acp]  (cytosol)
   Genes: (Asuc_1895 or Asuc_1443) or ((Asuc_1443 or Asuc_1895) or Asuc_1926)

28. (3R)-3-Hydroxybutanoyl-[acyl-carrier-protein] hydro-lyase, EC 4.2.1.59
   (R)-3-Hydroxydodecanoyl-[acp] <=> trans-Dodec-2-enoyl-[acp] + H2O  (cytosol)
   Genes: (Asuc_1443 or Asuc_1895) or Asuc_1926

29. Dodecanoyl-[acyl-carrier protein]:malonyl-CoA C-acyltransferase(decarboxylating, oxoacyl- and enoyl-reducing), EC 1.3.1.9
   Dodecanoyl-[acyl-carrier protein] + NAD+ <=> NADH + trans-Dodec-2-enoyl-[acp] + H+  (cytosol)
   Genes: Asuc_1067

30. (3R)-3-Hydroxybutanoyl-[acyl-carrier-protein] hydro-lyase, EC 4.2.1.59
   (3R)-3-Hydroxydecanoyl-[acyl-carrier protein] <=> H2O + trans-Dec-2-enoyl-[acp]  (cytosol)
   Genes: (Asuc_1895 or Asuc_1443) or ((Asuc_1443 or Asuc_1895) or Asuc_1926)

31. Decanoyl-[acyl-carrier protein]:malonyl-CoA C-acyltransferase(decarboxylating, oxoacyl- and enoyl-reducing), EC 1.3.1.9
   Decanoyl-[acp] + NAD+ <=> NADH + trans-Dec-2-enoyl-[acp] + H+  (cytosol)
   Genes: Asuc_1067

32. (3R)-3-Hydroxypalmitoyl-[acyl-carrier-protein] hydro-lyase, EC 4.2.1.59
   (3R)-3-Hydroxypalmitoyl-[acyl-carrier protein] <=> H2O + trans-Hexadec-2-enoyl-[acp]  (cytosol)
   Genes: (Asuc_1895 or Asuc_1443) or ((Asuc_1443 or Asuc_1895) or Asuc_1926)

33. Hexadecanoyl-[acyl-carrier protein]:malonyl-CoA C-acyltransferase(decarboxylating, oxoacyl- and enoyl-reducing), EC 1.3.1.9
   Hexadecanoyl-[acp] + NAD+ <=> NADH + trans-Hexadec-2-enoyl-[acp] + H+  (cytosol)
   Genes: Asuc_1067

34. Tetradecanoyl-[acyl-carrier protein]:malonyl-CoA C-acyltransferase(decarboxylating, oxoacyl- and enoyl-reducing), EC 1.3.1.9
   Tetradecanoyl-[acp] + NAD+ <=> NADH + trans-Tetradec-2-enoyl-[acp] + H+  (cytosol)
   Genes: Asuc_1067

35. (3R)-3-Hydroxypalmitoyl-[acyl-carrier-protein] hydro-lyase, EC 4.2.1.59
   (3R)-3-Hydroxytetradecanoyl-[acyl-carrier protein] <=> trans-Tetradec-2-enoyl-[acp] + H2O  (cytosol)
   Genes: Asuc_1895 or Asuc_1443

36. dTDP-6-deoxy-L-mannose:NADP+ 4-oxidoreductase, EC 1.1.1.133
   dTDP-6-deoxy-L-mannose + NADP+ <=> NADPH + dTDP-4-dehydro-6-deoxy-beta-L-mannose + H+  (cytosol)
   Genes: Asuc_0830

37. dTDP-4-dehydro-6-deoxy-D-glucose 3,5-epimerase, EC 5.1.3.13
   4,6-Dideoxy-4-oxo-dTDP-D-glucose <=> dTDP-4-dehydro-6-deoxy-beta-L-mannose  (cytosol)
   Genes: Asuc_0832

38. Hexanoyl-[acyl-carrier protein]:malonyl-CoA C-acyltransferase(decarboxylating, oxoacyl- and enoyl-reducing), EC 1.3.1.9
   NAD+ + Hexanoyl-[acp] <=> trans-Hex-2-enoyl-[acp] + NADH + H+  (cytosol)
   Genes: Asuc_1067

39. (3R)-3-Hydroxybutanoyl-[acyl-carrier-protein] hydro-lyase, EC 4.2.1.59
   (R)-3-Hydroxyhexanoyl-[acp] <=> trans-Hex-2-enoyl-[acp] + H2O  (cytosol)
   Genes: (Asuc_1443 or Asuc_1895) or Asuc_1926

40. 3-oxoacyl-[acyl-carrier-protein] synthase (n-C12:1), EC 2.3.1.41
   Malonyl-[acyl-carrier protein] + cis-3-Decenoyl-[acyl-carrier protein] + H+ => Acyl-carrier protein + CO2 + 3-oxo-cis-dodec-5-enoyl-[acyl-carrier protein]  (cytosol)
   Genes: Asuc_0888

41. 3-oxoacyl-[acyl-carrier-protein] reductase (n-C12:1), EC 1.1.1.100
   NADPH + H+ + 3-oxo-cis-dodec-5-enoyl-[acyl-carrier protein] => (R)-3-hydroxy-cis-dodec-5-enoyl-[acyl-carrier protein] + NADP+  (cytosol)
   Genes: Asuc_1624 or Asuc_2001

42. 3-hydroxyacyl-[acyl-carrier-protein] dehydratase (n-C12:1), EC 4.2.1.59
   (R)-3-hydroxy-cis-dodec-5-enoyl-[acyl-carrier protein] => Trans-3-cis-5-dodecenoyl-[acyl-carrier protein] + H2O  (cytosol)
   Genes: (Asuc_1895 or Asuc_1443) or ((Asuc_1443 or Asuc_1895) or Asuc_1926)

43. Butyryl-[acyl-carrier protein]:malonyl-CoA C-acyltransferase(decarboxylating, oxoacyl- and enoyl-reducing), EC 1.3.1.9
   Butyryl-[acp] + NAD+ <=> NADH + H+ + But-2-enoyl-[acyl-carrier protein]  (cytosol)
   Genes: Asuc_1067

44. (3R)-3-Hydroxybutanoyl-[acyl-carrier-protein] hydro-lyase, EC 4.2.1.59
   (3R)-3-Hydroxybutanoyl-[acyl-carrier protein] <=> H2O + But-2-enoyl-[acyl-carrier protein]  (cytosol)
   Genes: (Asuc_1895 or Asuc_1443) or ((Asuc_1443 or Asuc_1895) or Asuc_1926)

45. UDP-alpha-D-galactopyranose furanomutase, EC 5.4.99.9
   UDP-alpha-D-galactose <=> UDP-alpha-D-galactofuranose  (cytosol)
   Genes: Asuc_0821

46. 3-oxoacyl-[acyl-carrier-protein] synthase (n-C18:1), EC 2.3.1.41
   Malonyl-[acyl-carrier protein] + H+ + Hexadecenoyl-[acyl-carrier protein] => 3-oxo-cis-vacc-11-enoyl-[acyl-carrier protein] + Acyl-carrier protein + CO2  (cytosol)
   Genes: Asuc_0888

47. 3-oxoacyl-[acyl-carrier-protein] reductase (n-C18:1), EC 1.1.1.100
   3-oxo-cis-vacc-11-enoyl-[acyl-carrier protein] + NADPH + H+ => NADP+ + (R)-3-hydroxy-cis-vacc-11-enoyl-[acyl-carrier protein]  (cytosol)
   Genes: Asuc_1624 or Asuc_2001

48. 3-hydroxyacyl-[acyl-carrier-protein] dehydratase (n-C18:1), EC 4.2.1.59
   (R)-3-hydroxy-cis-vacc-11-enoyl-[acyl-carrier protein] => Trans-3-cis-11-vacceoyl-[acyl-carrier protein] + H2O  (cytosol)
   Genes: (Asuc_1895 or Asuc_1443) or ((Asuc_1443 or Asuc_1895) or Asuc_1926)

49. 3-oxoacyl-[acyl-carrier-protein] synthase (n-C16:1), EC 2.3.1.41
   Malonyl-[acyl-carrier protein] + Cis-tetradec-7-enoyl-[acyl-carrier protein] (n-C14:1) + H+ => Acyl-carrier protein + CO2 + 3-oxo-cis-palm-9-eoyl-[acyl-carrier protein]  (cytosol)
   Genes: Asuc_0888

50. 3-oxoacyl-[acyl-carrier-protein] reductase (n-C16:1), EC 1.1.1.100
   NADPH + H+ + 3-oxo-cis-palm-9-eoyl-[acyl-carrier protein] => (R)-3-hydroxy-cis-palm-9-eoyl-[acyl-carrier protein] + NADP+  (cytosol)
   Genes: Asuc_1624 or Asuc_2001

51. 3-hydroxyacyl-[acyl-carrier-protein] dehydratase (n-C16:1), EC 4.2.1.59
   (R)-3-hydroxy-cis-palm-9-eoyl-[acyl-carrier protein] => H2O + Trans-3-cis-9-palmitoleoyl-[acyl-carrier protein]  (cytosol)
   Genes: (Asuc_1895 or Asuc_1443) or ((Asuc_1443 or Asuc_1895) or Asuc_1926)

52. 3-oxoacyl-[acyl-carrier-protein] synthase (n-C14:1), EC 2.3.1.41
   Malonyl-[acyl-carrier protein] + Cis-dodec-5-enoyl-[acyl-carrier protein] (n-C12:1) + H+ => Acyl-carrier protein + 3-oxo-cis-myristol-7-eoyl-[acyl-carrier protein] + CO2  (cytosol)
   Genes: Asuc_0888

53. 3-oxoacyl-[acyl-carrier-protein] reductase (n-C14:1), EC 1.1.1.100
   NADPH + 3-oxo-cis-myristol-7-eoyl-[acyl-carrier protein] + H+ => (R)-3-hydroxy-cis-myristol-7-eoyl-[acyl-carrier protein] + NADP+  (cytosol)
   Genes: Asuc_1624 or Asuc_2001

54. 3-hydroxyacyl-[acyl-carrier-protein] dehydratase (n-C14:1), EC 4.2.1.59
   (R)-3-hydroxy-cis-myristol-7-eoyl-[acyl-carrier protein] => Trans-3-cis-7-myristoleoyl-[acyl-carrier protein] + H2O  (cytosol)
   Genes: (Asuc_1895 or Asuc_1443) or ((Asuc_1443 or Asuc_1895) or Asuc_1926)

55. UTP:alpha-D-glucose-1-phosphate uridylyltransferase, EC 2.7.7.9
   UTP + D-Glucose 1-phosphate <=> Diphosphate + UDP-glucose  (cytosol)
   Genes: Asuc_0049

56. UDP-glucose:NAD+ 6-oxidoreductase, EC 1.1.1.22
   UDP-glucose + H2O + 2 NAD+ <=> 2 NADH + UDP-glucuronate + 2 H+  (cytosol)
   Genes: Asuc_0055

57. (3R)-3-Hydroxybutanoyl-[acyl-carrier protein]:NADP+ oxidoreductase, EC 1.1.1.100
   (3R)-3-Hydroxybutanoyl-[acyl-carrier protein] + NADP+ <=> Acetoacetyl-[acp] + NADPH + H+  (cytosol)
   Genes: Asuc_1624 or Asuc_2001

58. dTTP:alpha-D-glucose-1-phosphate thymidylyltransferase, EC 2.7.7.24
   D-Glucose 1-phosphate + dTTP <=> Diphosphate + dTDP-glucose  (cytosol)
   Genes: Asuc_0829

59. dTDPglucose 4,6-hydro-lyase, EC 4.2.1.46
   dTDP-glucose => H2O + 4,6-Dideoxy-4-oxo-dTDP-D-glucose  (cytosol)
   Genes: Asuc_0826

60. Acetyl-CoA:D-glucosamine-1-phosphate N-acetyltransferase, EC 2.3.1.157
   Acetyl-CoA + alpha-D-Glucosamine 1-phosphate <=> N-Acetyl-alpha-D-glucosamine 1-phosphate + CoA  (cytosol)
   Genes: Asuc_0547

61. UTP:N-acetyl-alpha-D-glucosamine-1-phosphate uridylyltransferase, EC 2.7.7.23
   UTP + N-Acetyl-alpha-D-glucosamine 1-phosphate <=> Diphosphate + UDP-N-acetyl-alpha-D-glucosamine  (cytosol)
   Genes: Asuc_0547

62. Phosphoenolpyruvate:UDP-N-acetyl-D-glucosamine 1-carboxyvinyl-transferase, EC 2.5.1.7
   Phosphoenolpyruvate + UDP-N-acetyl-alpha-D-glucosamine => Orthophosphate + UDP-N-acetyl-3-(1-carboxyvinyl)-D-glucosamine  (cytosol)
   Genes: Asuc_0792

63. UDP-N-acetylmuramate:NADP+ oxidoreductase, EC 1.3.1.98
   NADPH + H+ + UDP-N-acetyl-3-(1-carboxyvinyl)-D-glucosamine => UDP-N-acetylmuramate + NADP+  (cytosol)
   Genes: Asuc_0451

64. UDP-N-acetylmuramate:L-alanine ligase (ADP-forming), EC 6.3.2.8
   UDP-N-acetylmuramate + ATP + L-Alanine => UDP-N-acetylmuramoyl-L-alanine + ADP + Orthophosphate  (cytosol)
   Genes: Asuc_1931

65. D-alanine:D-alanine ligase (ADP-forming), EC 6.3.2.4
   2 D-Alanine + ATP => D-Alanyl-D-alanine + ADP + Orthophosphate  (cytosol)
   Genes: Asuc_1930